Digitoxigenin
Homo sapiens, Comparative Toxicogenomics Database, MeSH D004073

Digitoxigenin results in decreased expression of protein:
- CCL2, CCL4, CCL5, CXCL8, VEGFA (PMID 20116850)

Digitoxigenin results in decreased expression of protein modified form:
- IL6R (PMID 20116850)

Effects on cell and tissue processes:
- Digitoxigenin results in increased cell death, in Myeloid Cells, Cell Line, Tumor (PMID 20116850)
